Target family: Acyltransferases
Class: enzyme

Members:
- fatty acid synthase: FASN (fatty acid synthase)
- diacylglycerol O-acyltransferase 1: DGAT1 (diacylglycerol O-acyltransferase 1)
- diacylglycerol O-acyltransferase 2: DGAT2 (diacylglycerol O-acyltransferase 2)
- monoacylglycerol O-acyltransferase 2: MOGAT2 (monoacylglycerol O-acyltransferase 2)
- N-acetyltransferase 8 like: ASPNAT (aspartate N-acetyltransferase)
- zDHHC palmitoyltransferase 3: ZDHHC3 (zDHHC palmitoyltransferase 3)
- zDHHC palmitoyltransferase 6: ZDHHC6 (zDHHC palmitoyltransferase 6)